Caption: Schematic showing the mevalonate pathway. Nitrogen-containing bisphosphonates inhibit the farnesyl diphosphate synthase enzyme, which prevents the production of farnesyl diphosphate that is required for protein prenylation. Inhibition of protein prenylation leads to loss of association of GTP-binding proteins with the cell surface and to a breakdown in intracellular signalling.
Paper: Drugs in development: bisphosphonates and metalloproteinase inhibitors. Jon B Catterall, et al. Arthritis Res Ther. 2003;5(1):12-24. PMC154424, F3
Pathway figure: Schematic showing the mevalonate pathway
